# Polythiazide Action Pathway (SMP0000080, PW000326)

Organism: Homo sapiens
Category: Metabolite Pathway / Drug Action

## Reactions and transport
1. Transport: L-Cysteine [Extracellular Space] => L-Cysteine [Cytosol]; transporter: Neutral and basic amino acid transport protein rBAT/B(0,+)-type amino acid transporter 1 (SLC3A1, SLC7A9)
2. Transport: Organic Anion [Cytosol] => Organic Anion [Extracellular Space]; transporter: Solute carrier family 22 member 6 (SLC22A6)
3. Transport: Chloride ion [Cytosol] + Potassium [Cytosol] => Chloride ion [Extracellular Space] + Potassium [Extracellular Space]; transporter: Solute carrier family 12 member 6 (SLC12A6)
4. Transport: Sodium [Extracellular Space] + 2 Chloride ion [Extracellular Space] + Potassium [Extracellular Space] => 2 Chloride ion [Cytosol] + Potassium [Cytosol] + Sodium [Cytosol]; transporter: Solute carrier family 12 member 1 (SLC12A1)
5. Transport: Sodium [Extracellular Space] + Chloride ion [Extracellular Space] => Chloride ion [Cytosol] + Sodium [Cytosol]; transporter: Solute carrier family 12 member 3 (SLC12A3)
6. Transport: Chloride ion [Cytosol] => Chloride ion [Extracellular Space]; transporter: Chloride channel protein ClC-Ka (CLCNKA)
7. Transport: Imino acids [Extracellular Space] + Sodium [Extracellular Space] + Chloride ion [Extracellular Space] => Imino acids [Cytosol] + Chloride ion [Cytosol] + Sodium [Cytosol]; transporter: Sodium- and chloride-dependent transporter XTRP3 (SLC6A20)
8. Transport: 3 Sodium [Cytosol] + 2 Potassium [Extracellular Space] => 3 Sodium [Extracellular Space] + 2 Potassium [Cytosol]; transporter: Sodium/potassium ATPase (ATP1B2, ATP1A1, ATP1B1, FXYD2, ATP1A4, ATP1A2, ATP1B3, ATP1A3)
9. Transport: Organic Cation [Cytosol] => Organic Cation [Extracellular Space]; transporter: Solute carrier family 22 member 2 (SLC22A2)
10. Transport: Sodium [Extracellular Space] => Sodium [Cytosol]; transporter: Epithelial Sodium Channel (SCNN1G, SCNN1D, SCNN1B, SCNN1A)
11. Transport: Polythiazide [Cytosol] => Polythiazide [Extracellular Space]; transporter: Solute carrier family 22 member 6 (SLC22A6)
12. Transport: Large Neutral Amino Acids [Cytosol] => Large Neutral Amino Acids [Extracellular Space]; transporter: SLC3A2/4F2hc Large neutral amino acids transporter small subunit 1 (SLC7A5, SLC3A2), SLC3A2/4F2hc Large neutral amino acids transporter small subunit 2 (SLC7A8, SLC3A2)
13. Transport: Sodium [Extracellular Space] + L-Amino acid [Extracellular Space] => L-Amino acid [Cytosol] + Sodium [Cytosol]; transporter: Excitatory amino acid transporter 3 (SLC1A1)
14. Transport: L-Amino acid [Cytosol] + Sodium [Cytosol] => Sodium [Extracellular Space] + L-Amino acid [Extracellular Space]; transporter: Sodium-coupled neutral amino acid transporter 4 (SLC38A4)
15. Transport: L-Amino acid [Cytosol] + Sodium [Cytosol] => Sodium [Extracellular Space] + L-Amino acid [Extracellular Space]; transporter: SLC3A2/4F2hc Y+L amino acid transporter 2 (SLC3A2, SLC7A6), SLC3A2/4F2hc Y+L amino acid transporter 1 (SLC7A7, SLC3A2)
16. Transport: Hydrogen carbonate [Extracellular Space] => Hydrogen carbonate [Cytosol]
17. Transport: Hydrogen carbonate [Cytosol] => Hydrogen carbonate [Extracellular Space]
18. Transport: Urea [Cytosol] => Urea [Extracellular Space]; transporter: Urea transporter 2 (SLC14A2)
19. Transport: Urea [Extracellular Space] => Urea [Cytosol]; transporter: Urea transporter 2 (SLC14A2)

## Regulation
Polythiazide inhibits (-) Solute carrier family 12 member 3 (SLC12A3)

## Linked pathways
Transcription/Translation (SMP0000019) via Epithelial Sodium Channel, Sodium/potassium ATPase, Active Mineralocorticoid receptor (Homo sapiens)_Aldosterone

## Proteins
Sodium/potassium-transporting ATPase subunit alpha-3 (ATP1A3, P13637); Solute carrier family 22 member 2 (SLC22A2, O15244); ATPase, (Na+)/K+ transporting, beta 4 polypeptide (B7ZKV8); Chloride channel protein ClC-Ka (CLCNKA, P51800); Sodium/potassium-transporting ATPase subunit gamma (FXYD2, P54710); Large neutral amino acids transporter small subunit 2 (SLC7A8, Q9UHI5); Sodium/potassium-transporting ATPase subunit beta-3 (ATP1B3, P54709); Solute carrier family 12 member 6 (SLC12A6, Q9UHW9); Sodium- and chloride-dependent transporter XTRP3 (SLC6A20, Q9NP91); Solute carrier family 22 member 6 (SLC22A6, Q4U2R8); 4F2 cell-surface antigen heavy chain (SLC3A2, P08195); Y+L amino acid transporter 1 (SLC7A7, Q9UM01); Y+L amino acid transporter 2 (SLC7A6, Q92536); Sodium/potassium-transporting ATPase subunit beta-1 (ATP1B1, P05026); Amiloride-sensitive sodium channel subunit delta (SCNN1D, P51172); Solute carrier family 12 member 3 (SLC12A3, P55017); Amiloride-sensitive sodium channel subunit beta (SCNN1B, P51168); Sodium/potassium-transporting ATPase subunit beta-2 (ATP1B2, P14415); Excitatory amino acid transporter 3 (SLC1A1, P43005); Sodium/potassium-transporting ATPase subunit alpha-4 (ATP1A4, Q13733); Urea transporter 2 (SLC14A2, Q15849); Sodium/potassium-transporting ATPase subunit alpha-1 (ATP1A1, P05023); Sodium-coupled neutral amino acid transporter 4 (SLC38A4, Q969I6); Amiloride-sensitive sodium channel subunit alpha (SCNN1A, P37088); B(0,+)-type amino acid transporter 1 (SLC7A9, P82251); Neutral and basic amino acid transport protein rBAT (SLC3A1, Q07837); Large neutral amino acids transporter small subunit 1 (SLC7A5, Q01650); Mineralocorticoid receptor (NR3C2, P08235); Amiloride-sensitive sodium channel subunit gamma (SCNN1G, P51170); Sodium/potassium-transporting ATPase subunit alpha-2 (ATP1A2, P50993); Solute carrier family 12 member 1 (SLC12A1, Q13621)

## Metabolites
Aldosterone; Chloride ion; Hydrogen carbonate; Imino acids; L-Amino acid; L-Cysteine; Large Neutral Amino Acids; Organic Anion; Organic Cation; Polythiazide; Potassium; Sodium; Urea

## Description
Polythiazide (also known as Renese or Drenusil) is an organic compound that used for diuretic. It can inhibit the solute carrier family 12 member 3 (also known as sodium-chloride symporter) in the nephron to prevent water reabsorption. Solute carrier family 12 member 3 is also used for sodium reabsorption that count for 5% of total amount. Solute carrier family 12 member 3 transports chloride and sodium from lumen to epithelial cell, and sodium/potassium ATPases facilitate the export of sodium to basolateral interstitium to provide sodium gradient that will increase the osmolarity in interstitium, which lead to establishment of osmotic gradient for water reabsorption.

## References
PMID 10653443, PMID 1092541, PMID 15644426, PMID 17502342, PMID 15914676, PMID 8812482, PMID 12112667, PMID 8528245, PMID 2430951, PMID 7536695, PMID 14702039, PMID 12953268, PMID 12539047, PMID 15174025